Organism: Homo sapiens
Source: CollecTRI2
Regulator class: candidate transcription cofactor
Content: signed links from curated resources and from text mining of abstracts (ExTRI2); counts in brackets are statements of an increase or a decrease

Activated targets (7):
- ADIPOQ (adiponectin, C1Q and collagen domain containing): ExTRI2; PMID 27627980
- LEP (leptin): ExTRI2; PMID 27627980
- LIPE (lipase E, hormone sensitive type): ExTRI2; PMID 27627980
- MGLL (monoglyceride lipase): ExTRI2; PMID 27627980
- MYOG (myogenin): ExTRI2 (2 up, 0 down); PMID 16331689, 16584981
- PPARG (peroxisome proliferator activated receptor gamma): ExTRI2; PMID 27627980
- VEGFA (vascular endothelial growth factor A): ExTRI2; PMID 34316716

Repressed targets (3):
- BAX (BCL2 associated X, apoptosis regulator): ExTRI2; PMID 35012431
- DDIT3 (DNA damage inducible transcript 3): ExTRI2; PMID 30209133
- TAT (tyrosine aminotransferase): ExTRI2; PMID 10465067

Regulator: CCNT2 (cyclin T2)
